Caption: . Putative ginsenoside biosynthesis and expression of functional genes.
Paper: Transcriptome profiling shows gene regulation patterns in ginsenoside pathway in response to methyl jasmonate in Panax Quinquefolium adventitious root. Juan Wang, et al. Sci Rep. 2016;6:37263. PMC5120341, F9
Pathway figure: Transcriptome profiling shows gene regulation patterns in ginsenoside pathway in response to methyl jasmonate in Panax Quinquefolium adventitious root
